Cross talk between macrophages and hepatocytes and the regulation of hepcidin expression
Hypoxia inhibits hepcidin expression in HuH7 hepatoma cells via decreased SMAD4 signaling. Timothy B. Chaston, et al. Am J Physiol Cell Physiol. 2011 Apr;300(4):C888-C895. PMC3074628, Fig. 6

Cross talk between macrophages and hepatocytes and the regulation of hepcidin expression. Data from this study and from previous work by our group () suggest that cross talk between macrophages and hepatocytes is important in controlling the production and release of hepcidin, the central regulator of iron homeostasis. These effects appear to be mediated by macrophage production of the proinflammatory cytokine IL-1β, which activates the C/EBP pathway in HuH7 cells. In the context of hypoxia, we observed a decrease in macrophage production of IL-1β. In addition, there are direct effects of hypoxia on SMAD4 protein levels in the cytosol and nucleus of HuH7 cells. Together, these mechanisms serve to abrogate the BMP/SMAD signaling pathway that is crucial for the regulation of hepcidin expression. HAMP, hepcidin antimicrobial peptide; B, BMP/SMAD-responsive element; C, CCAAT enhancer-binding protein responsive element; E, E-box elements; S, STAT3-responsive element.

Candidate Homo sapiens genes, from OCR of the figure and alias matching: GDF7, GDF1, IL1B, BMP2, HAMP, BMP10, BMP6, BMP7, GDF2, BMP8B, BMP1, GDF6, GDF3, BMP4, BMP8A, GDF5, BMP3, BMP15, BMP5
